PyrR regulon
Bacillus subtilis subsp. subtilis str. 168, RegPrecise 3

Biological process: Pyrimidine metabolism
Effector: PyrR
Regulator family: RF00515
Regulog: PyrR - Bacillales
Regulator type: RNA regulatory element
Size: 10 genes in 3 operons
Method: comparative genomics reconstruction; positions are relative to the first gene's start codon

Regulated operons:
- pyrB-pyrC-carA-carB-pyrK-pyrD-pyrF-pyrE. Element: AAACCTTTTAATGAA... at -146 (score 80.7). Genes: pyrB (BSU15490): Aspartate carbamoyltransferase (EC 2.1.3.2); pyrC (BSU15500): Dihydroorotase (EC 3.5.2.3); carA (BSU15510): Carbamoyl-phosphate synthase small chain (EC 6.3.5.5); carB (BSU15520): Carbamoyl-phosphate synthase large chain (EC 6.3.5.5); pyrK (BSU15530): Dihydroorotate dehydrogenase electron transfer subunit (EC 1.3.3.1); pyrD (BSU15540): Dihydroorotate dehydrogenase, catalytic subunit (EC 1.3.3.1); pyrF (BSU15550): Orotidine 5'-phosphate decarboxylase (EC 4.1.1.23); pyrE (BSU15560): Orotate phosphoribosyltransferase (EC 2.4.2.10).
- pyrP. Element: TCACCTTTTTAAGGG... at -169 (score 64.9). Genes: pyrP (BSU15480): Uracil permease.
- pyrR. Element: GATTCTTTAAAACAG... at -142 (score 77.6). Genes: pyrR (BSU15470): Uracil phosphoribosyltransferase (EC 2.4.2.9) / Pyrimidine operon regulatory protein PyrR.
